Pathway figure: Carbon-nitrogen metabolism changes in non-grafted cucumber (A) and rootstock grafted cucumber (B) exposed to CA stress
Paper: Transcriptome Analysis Reveals the Different Response to Toxic Stress in Rootstock Grafted and Non-Grafted Cucumber Seedlings. Xuemei Xiao, et al. Int J Mol Sci. 2020 Feb;21(3):774. PMC7037640, F7

Caption: Schematic representation of carbon-nitrogen metabolism changes in non-grafted cucumber (A) and rootstock grafted cucumber (B) exposed to CA stress. Photosynthesis, Calvin cycle, glycolysis, TCA cycle, glyoxylate cycle and nitrogen metabolism were regulated by grafting. Different color indicates level of gene expression with red representing up-regulation while green as down-regulation. The level of regulation was determined based on log2 fold change. The blue arrow represents the direction of substance metabolism in cyclic metabolic pathway. [Abbreviations for different subunits: PSII reaction centre core protein (PsbY, PsbW, Psb27, Psb28); subunit of oxygen evolving complex protein (PsbP); oxygen-evolving enhancer protein (PsbQ); PSI reaction center subunit N (PsaN); PSI reaction center subunit III (PsaF); sex-linked protein 9 (PsaO); Ferredoxin (Fd); Plastocyanin (PC); Abbreviations for enzymes: ribulose-1,5-bisphosphate carboxylase/oxygenase (RuBisco); glyceraldehyde 3-phosphate dehydrogenase (GAPDH); transketolase (TKL); ribose-5-phosphate isomerase (RPI); phosphoribulokinase (PRK); hexokinase (HK); phosphoglucose isomerase (PGI); phosphofructokinase (PFK); aldolase (ALL); phosphoglycerate kinase (PGK); phosphoglycerate mutase (PGM); enolase (ENL); pyruvate kinase (PK); pyruvate dehydrogenase (PDH); phosphoenolpyruvate carboxylase (PEPC); citrate synthase (CS); isocitrate lyase (ICL); malate synthase (MAS); malate dehydrogenase (MADH); glutamate dehydrogenase (GDH); glutamate synthase (GOGAT); glutamine synthetase (GS); nitrite reductase (NiR), nitrate reductase (NR); Abbreviations for metabolites: ribulose biphosphate (RuBP), 3-phosphoglycerate (3-PG), 1,3-bisphosphoglycerate (1,3-BPG); G-3-P, ribose 5-phosphate (R-5-P); ribulose5-phosphate (Ru-5-P); glucose 6-phosphate (G-6-P); fructose 6-phosphate (F-6-P); fructose 1,6-bisphosphate (F-1,6-BP); 2-phosphoglycerate (2-PG); phosphoenolpyruvate (PEP); oxaloacetate (OAA); 2-oxoglutarate (2-OG); glutamate (Glu); glutamine (Gln)].
